MNXR193824: reaction in the MetaNetX namespace

Reaction: an [arsenite methyltransferase] (MNXM1134002) + methylarsonous acid (MNXM732490) = a methylarsenite-[arsenite methyltransferase] (MNXM1134513) + 2 H2O (WATER)
Mass and charge balanced.

The same reaction in each source database:
- MetaCyc RXN-22329: a methylarsenite-[arsenite methyltransferase] + 2 H2O => methylarsonous acid + an [arsenite methyltransferase]
